G cgb00072 in Corynebacterium glutamicum ATCC 13032
Subsystem of iCBG21FR (BioModels MODEL2102050001), a genome-scale metabolic model of Corynebacterium glutamicum ATCC 13032. It holds 4 reactions and 3 genes.

- 3-Oxoadipyl-CoA + CoA => Succinyl-CoA + Acetyl-CoA in the cytosol. 3-oxoadipyl-CoA thiolase (EC 2.3.1.174, 2.3.1.16), encoded by lcl_NC_006958_1_prot_WP_003859251_1_2275.
- 2 Acetyl-CoA <=> CoA + Acetoacetyl-CoA in the cytosol. Acetyl-CoA C-acetyltransferase (EC 2.3.1.9), encoded by lcl_NC_006958_1_prot_WP_003859251_1_2275.
- Butanoyl-CoA + Acetyl-CoA <=> CoA + 3-Oxohexanoyl-CoA in the cytosol. Acetyl-CoA C-acyltransferase (butanoyl-CoA) (r) (EC 2.3.1.16, 2.3.1.9), encoded by lcl_NC_006958_1_prot_WP_003859251_1_2275.
- Succinyl-CoA + Acetoacetate => Acetoacetyl-CoA + Succinate in the cytosol. 3-oxoacid CoA-transferase (Succinyl-CoA: acetoacetate) (EC 2.8.3.5), encoded by lcl_NC_006958_1_prot_WP_003859257_1_2272 or (lcl_NC_006958_1_prot_WP_003859254_1_2273 and lcl_NC_006958_1_prot_WP_003859257_1_2272).